Relations of Homo sapiens ARHGAP26-IT1 in Comparative Toxicogenomics Database, through Pathway Commons

ARHGAP26-IT1 is affected by Lactic Acid [PMID 30851411]; S-(1,2-dichlorovinyl)-L-cysteine [PMID 35811015].